Ankrah2021 - Genome scale metabolic model of Drosophila gut microbe Acetobacter pomorum (BioModels MODEL2002040003): Pentose phosphate pathway
Organism: Acetobacter pomorum
13 reactions and 14 genes.

reaction | equation | compartment | EC | gene rule | PMID
Beta-D-Glucose-6-phosphate NADP+ 1-oxoreductase | beta-D-Glucose 6-phosphate + NADP+ ⇌ 6-phospho-D-glucono-1,5-lactone + H+ + NADPH | cytoplasm | 1.1.1.49 | ApDm4_1132 | -
Glucose 6-phosphate dehydrogenase | D-Glucose 6-phosphate + NADP+ ⇌ 6-phospho-D-glucono-1,5-lactone + H+ + NADPH | cytoplasm | 1.1.1.49 | ApDm4_1132 | -
6-phosphogluconolactonase | 6-phospho-D-glucono-1,5-lactone + H2O → 6-Phospho-D-gluconate + H+ | cytoplasm | 3.1.1.31 | ApDm4_2312 | -
Phosphogluconate dehydrogenase | 6-Phospho-D-gluconate + NADP+ → CO2 + NADPH + D-Ribulose 5-phosphate | cytoplasm | 1.1.1.44 | ApDm4_2314 | -
Ribulose 5-phosphate 3-epimerase | D-Ribulose 5-phosphate ⇌ D-Xylulose 5-phosphate | cytoplasm | 5.1.3.1 | ApDm4_0966 or ApDm4_1984 | -
Transketolase | Glyceraldehyde 3-phosphate + Sedoheptulose 7-phosphate ⇌ alpha-D-Ribose 5-phosphate + D-Xylulose 5-phosphate | cytoplasm | 2.2.1.1 | ApDm4_1848 or ApDm4_2316 | -
Ribose-5-phosphate isomerase | alpha-D-Ribose 5-phosphate ⇌ D-Ribulose 5-phosphate | cytoplasm | 5.3.1.6 | ApDm4_2311 | -
Phosphopentomutase | alpha-D-Ribose 1-phosphate ⇌ alpha-D-Ribose 5-phosphate | cytoplasm | 5.4.2.2 | ApDm4_1885 | -
Transketolase | D-Fructose 6-phosphate + Glyceraldehyde 3-phosphate ⇌ D-Erythrose 4-phosphate + D-Xylulose 5-phosphate | cytoplasm | 2.2.1.1 | ApDm4_1848 or ApDm4_2316 | -
Transaldolase | Glyceraldehyde 3-phosphate + Sedoheptulose 7-phosphate ⇌ D-Erythrose 4-phosphate + D-Fructose 6-phosphate | cytoplasm | 2.2.1.2 | ApDm4_2315 | -
Glucose dehydrogenase (ubiquinone-8 as acceptor) (periplasm) | D-Glucose [periplasm] + H2O [periplasm] + Ubiquinone-8 [cytoplasm] → D-Gluconate [periplasm] + H+ [periplasm] + Ubiquinol-8 [cytoplasm] | several | 1.1.5.2 | ApDm4_0142 or ApDm4_2689 | -
G15LACH | D-Glucono-1,5-lactone + H2O → D-Gluconate + H+ | cytoplasm | 3.1.1.17 | ApDm4_2710 | -
Gluconokinase | ATP + D-Gluconate → 6-Phospho-D-gluconate + ADP + H+ | cytoplasm | 2.7.1.12 | fig.65959.10.peg.250 | -

Genes: ApDm4_1132, ApDm4_2312, ApDm4_0142, ApDm4_2689, fig.65959.10.peg.250, ApDm4_2314, ApDm4_0966, ApDm4_1984, ApDm4_2311, ApDm4_1848, ApDm4_2316, ApDm4_2315, ApDm4_1885, ApDm4_2710